CDK3 (cyclin-dependent kinase 3)
Signalling relations curated in SPIKE. Organism: Homo sapiens.

Member of: cyclin C*/CDK3 (complex); Cell cycle CDKs (family)
Interacts with: CDKN3 (Y2H) [PMID 8242750]